Exosc9 (MGI:MGI:1355319)
Organism: Mus musculus
Type: Gene Ontology causal activity model

Other statements:
- Exosc9 (located in nucleolus) [author statement supported by traceable reference: PMID 10708524]